(+)-cis,trans-nepetalactol (cpd33689) in ModelSEED biochemistry

formula C10H16O2, charge 0, mass 168.235; SMILES CC1=COC(O)[C@H]2[C@@H]1CC[C@@H]2C; InChIKey OJGPEAXUHQRLNC-CEPLBNANSA-N

Synonyms: (4aS,7S,7aR)-4,7-dimethyl-1,4a,5,6,7,7a-hexahydrocyclopenta[c]pyran-1-ol; (4aS,7S,7aR)-nepetalactol; (7S)-cis,trans-nepetalactol; cis-trans-nepetalactol; iridodial lactol

MetaCyc CPD-15030; ChEBI 71494

Formed in:
- cis-trans-iridodial => (+)-cis,trans-nepetalactol (rxn41443)
- H+ + 8-Oxogeranial + NADH-P-OR-NOP <=> NAD-P-OR-NOP + (+)-cis,trans-nepetalactol (rxn42507, EC 1.3.1.99)
- (S)-8-oxocitronellyl enol => (+)-cis,trans-nepetalactol (rxn55050)
Consumed in:
- 3 O2 + 3 Reduced flavin + (+)-cis,trans-nepetalactol <=> 4 H2O + 4 H+ + 3 Flavin + 7-deoxyloganetate (rxn43161, EC 1.14.14.cl)
- O2 + Reduced flavin + (+)-cis,trans-nepetalactol <=> H2O + H+ + Flavin + 7-deoxyloganetic alcohol (rxn45092)
- NAD + (+)-cis,trans-nepetalactol <=> NADH + H+ + Nepetalactone cis-trans-form (rxn55053)